References for The Clarin (CLRN) Family (TC 9.A.46)
===================================================

Adato, A., S. Vreugde, T. Joensuu, N. Avidan, R. Hamalainen, O. Belenkiy, T. Olender, B. Bonne-Tamir, E. Ben-Asher, C. Espinos, J.M. Millán, A.E. Lehesjoki, J.G. Flannery, K.B. Avraham, S. Pietrokovski, E.M. Sankila, J.S. Beckmann, and D. Lancet. (2002). USH3A transcripts encode clarin-1, a four-transmembrane-domain protein with a possible role in sensory synapses. Eur J Hum Genet 10: 339-350.
Bernardo, S.M. and S.A. Lee. (2010). Candida albicans SUR7 contributes to secretion, biofilm formation, and macrophage killing. BMC Microbiol 10: 133.
Geller, S.F., K.I. Guerin, M. Visel, A. Pham, E.S. Lee, A.A. Dror, K.B. Avraham, T. Hayashi, C.A. Ray, T.A. Reh, O. Bermingham-McDonogh, W.J. Triffo, S. Bao, J. Isosomppi, H. Västinsalo, E.M. Sankila, and J.G. Flannery. (2009). CLRN1 is nonessential in the mouse retina but is required for cochlear hair cell development. PLoS Genet 5: e1000607.
Muller, E.M., N.A. Mackin, S.E. Erdman, and K.W. Cunningham. (2003). Fig1p facilitates Ca2+ influx and cell fusion during mating of Saccharomyces cerevisiae. J. Biol. Chem. 278: 38461-38469.
Ogun, O. and M. Zallocchi. (2014). Clarin-1 acts as a modulator of mechanotransduction activity and presynaptic ribbon assembly. J. Cell Biol. 207: 375-391.
Phillips, J.B., H. Västinsalo, J. Wegner, A. Clément, E.M. Sankila, and M. Westerfield. (2013). The cone-dominant retina and the inner ear of zebrafish express the ortholog of CLRN1, the causative gene of human Usher syndrome type 3A. Gene Expr Patterns 13: 473-481.
Reiners, J., K. Nagel-Wolfrum, K. Jürgens, T. Märker, and U. Wolfrum. (2006). Molecular basis of human Usher syndrome: deciphering the meshes of the Usher protein network provides insights into the pathomechanisms of the Usher disease. Exp Eye Res 83: 97-119.
Ren, G., P. Vajjhala, J.S. Lee, B. Winsor, and A.L. Munn. (2006). The BAR domain proteins: molding membranes in fission, fusion, and phagy. Microbiol. Mol. Biol. Rev. 70: 37-120.
Yang, M., A. Brand, T. Srikantha, K.J. Daniels, D.R. Soll, and N.A. Gow. (2011). Fig1 facilitates calcium influx and localizes to membranes destined to undergo fusion during mating in Candida albicans. Eukaryot. Cell. 10: 435-444.
Zallocchi, M., D.T. Meehan, D. Delimont, C. Askew, S. Garige, M.A. Gratton, C.A. Rothermund-Franklin, and D. Cosgrove. (2009). Localization and expression of clarin-1, the Clrn1 gene product, in auditory hair cells and photoreceptors. Hear Res 255: 109-120.
Zallocchi, M., D.T. Meehan, D. Delimont, J. Rutledge, M.A. Gratton, J. Flannery, and D. Cosgrove. (2012). Role for a novel Usher protein complex in hair cell synaptic maturation. PLoS One 7: e30573.